Pathway figure: Integrated metabolomic and transcriptomic analyses reveal molecular response of anthocyanins biosynthesis in perilla to light intensity
Paper: Integrated metabolomic and transcriptomic analyses reveal molecular response of anthocyanins biosynthesis in perilla to light intensity. Guanwen Xie, et al. Front Plant Sci. 2022;13:976449. PMC9540795, F4

Caption: The metabolites and genes involving in the anthocyanin biosynthesis pathway under different light intensity treatments in perilla leaves. The blue background indicates the major malonylshisonin biosynthetic pathway. The green background indicates the major flavonoid biosynthetic pathway. The blue color in the circle indicates the level of the metabolite under WL, ML, and RL treatment. The red color in the blocks represents the relative expression levels of genes under WL, ML12h, ML6d, and RL treatments. PAL, phenylalanine ammonia lyase; C4H, cinnamate 4-hydroxylase; 4CL, 4-coumarate-CoA ligase; CHS, chalcone synthase; CHI, chalcone isomerase; F3H, flavanone 3-hydroxylase; F3’H, flavonoid 3’-hydroxylase; DFR, dihydroflavonol reductase; ANS, anthocyanin synthase (leucoanthocyanin dioxgenase); 3-GT, flavonoid 3-glucosyltransferase; ACT, anthocyanin acyltransferase; 5-GT, anthocyanin 5-glucosyltransferase; MAT, anthocyanin malonyltransferase.
